A lipid-related gene of Caenorhabditis elegans (LIPID MAPS Proteome Database).

GO function: dTDP-4-dehydrorhamnose 3,5-epimerase activity (IEA)
GO process: lipopolysaccharide biosynthetic process (IEA)
Domains: RmlC-like cupin domain; RmlC-like jelly roll fold; dTDP_sugar_isom

Name of this entry: C14F11.6, Protein C14F11.6 (Caenorhabditis elegans).